Ganglioside GD1a(NeuGc/NeuGc)(d20:1(4E))
========================================

SwissLipids class SLM:000758416.
Synonyms: alpha-N-glycoloylneuraminosyl-(2->3)-beta-D-galactosyl-(1->3)-N-acetyl-beta-D-galactosaminyl-(1->4)-[alpha-N-glycoloylneuraminosyl-(2->3)]-beta-D-galactosyl-(1->4)-beta-D-glucosyl-(1<->1')-ceramide(d20:1(4E))(2-)
Parent class: alpha-N-glycoloylneuraminosyl-(2->3)-beta-D-galactosyl-(1->3)-N-acetyl-beta-D-galactosaminyl-(1->4)-[alpha-N-glycoloylneuraminosyl-(2->3)]-beta-D-galactosyl-(1->4)-beta-D-glucosyl-(11')-ceramide(2-) 
Formula: C69H115N4O41R
SMILES: [C@@]1(O[C@H]2[C@H]([C@H](O[C@H]([C@@H]2O)O[C@@H]3[C@H](O[C@@H](OC[C@@H]([C@@H](/C=C/CCCCCCCCCCCCCCC)O)NC(=O)*)[C@@H]([C@H]3O)O)CO)CO)O[C@H]4[C@@H]([C@H]([C@@H](O)[C@H](O4)CO)O[C@@H]5O[C@@H]([C@@H]([C@@H]([C@H]5O)O[C@]6(O[C@]([C@@H]([C@H](C6)O)NC(CO)=O)([C@@H]([C@@H](CO)O)O)[H])C([O-])=O)O)CO)NC(C)=O)(O[C@]([C@H](NC(=O)CO)[C@H](C1)O)([C@@H]([C@H](O)CO)O)[H])C([O-])=O
ChEBI: CHEBI:142197
Lipid structures in the class: 85